SBML model, repository wikipathways/sr24-curation: Nonalcoholic fatty liver disease
Converted automatically from a diagram. The converter did not recognize some arrows, so a reaction below may stand for an inhibition or another kind of link.

Publication: PMID 22705006, PMID 19352614, PMID 16364488, PMID 20303879, PMID 22570745, PMID 21145844, PMID 12891546, PMID 18242193

Nonalcoholic fatty liver disease (NAFLD) is a condition in which too much fat is stored in the liver. Nonalcoholic steatohepatitis (NASH) is a type of NAFLD marked by liver inflammation, which may progress to scarring and irreversible damage similar to that caused by heavy alcohol use. Components of glucose matabolism, insulin signaling, inflammation, oxidative stress, ER sgtress and apoptosis are all involved and interconnected in the progression of this disease.
[DataNode:-] Empty GraphId found. Replacing with: gen_dn_0 [DataNode:-] Empty GraphId found. Replacing with: gen_dn_1 [DataNode:-] Empty GraphId found. Replacing with: gen_dn_2 [DataNode:-] Empty GraphId found. Replacing with: gen_dn_3 [DataNode:-] Empty GraphId found. Replacing with: gen_dn_4 [DataNode:-] Empty GraphId found. Replacing with: gen_dn_5 [DataNode:-] Empty GraphId found. Replacing with: gen_dn_6 [DataNode:-] Empty GraphId found. Replacing with: gen_dn_7 [DataNode:-] Empty GraphId found. Replacing with: gen_dn_8 [DataNode:-] Empty GraphId found. Replacing with: gen_dn_9 [DataNode:-] Empty GraphId found. Replacing with: gen_dn_10 [DataNode:-] Empty GraphId found. Replacing with: gen_dn_11 [DataNode:-] Empty GraphId found. Replacing with: gen_dn_12 [DataNode:-] Empty GraphId found. Replacing with: gen_dn_13 [DataNode:-] Empty GraphId found. Replacing with: gen_dn_14 [DataNode:-] Empty GraphId found. Replacing with: gen_dn_15 [DataNode:-] Empty GraphId found. Replacing with: gen_dn_16 [DataNode:-] Empty GraphId found. Replacing with: gen_dn_17 [DataNode:-] Empty GraphId found. Replacing with: gen_dn_18 [DataNode:-] Empty GraphId found. Replacing with: gen_dn_19 [DataNode:-] Empty GraphId found. Replacing with: gen_dn_20 [DataNode:-] Empty GraphId found. Replacing with: gen_dn_21 [DataNode:-] Empty GraphId found. Replacing with: gen_dn_22 [DataNode:-] Empty GraphId found. Replacing with: gen_dn_23 [DataNode:-] Empty GraphId found. Replacing with: gen_dn_24 [DataNode:-] Empty GraphId found. Replacing with: gen_dn_25 [DataNode:-] Empty GraphId found. Replacing with: gen_dn_26 [DataNode:-] Empty GraphId found. Replacing with: gen_dn_27 [DataNode:-] Empty GraphId found. Replacing with: gen_dn_28 [DataNode:-] Empty GraphId found. Replacing with: gen_dn_29 [DataNode:-] Empty GraphId found. Replacing with: gen_dn_30 [DataNode:-] Empty GraphId found. Replacing with: gen_dn_31 [DataNode:-] Empty GraphId found. Replacing with: gen_dn_32 [DataNode:-] Empty GraphId found. Replacing with: gen_dn_33 [DataNode:-] Empty GraphId found. Replacing with: gen_dn_34 [DataNode:-] Empty GraphId found. Replacing with: gen_dn_35 [DataNode:-] Empty GraphId found. Replacing with: gen_dn_36 [DataNode:-] Empty GraphId found. Replacing with: gen_dn_37 [DataNode:-] Empty GraphId found. Replacing with: gen_dn_38 [DataNode:-] Empty GraphId found. Replacing with: gen_dn_39 [DataNode:-] Empty GraphId found. Replacing with: gen_dn_40 [DataNode:-] Empty GraphId found. Replacing with: gen_dn_41 [DataNode:-] Empty GraphId found. Replacing with: gen_dn_42 [DataNode:-] Empty GraphId found. Replacing with: gen_dn_43 [DataNode:-] Empty GraphId found. Replacing with: gen_dn_44 [DataNode:-] Empty GraphId found. Replacing with: gen_dn_45 [DataNode:-] Empty GraphId found. Replacing with: gen_dn_46 [DataNode:-] Empty GraphId found. Replacing with: gen_dn_47 [DataNode:-] Empty GraphId found. Replacing with: gen_dn_48 [DataNode:-] Empty GraphId found. Replacing with: gen_dn_49 [DataNode:-] Empty GraphId found. Replacing with: gen_dn_50 [DataNode:-] Empty GraphId found. Replacing with: gen_dn_51 [DataNode:-] Empty GraphId found. Replacing with: gen_dn_52 [DataNode:-] Empty GraphId found. Replacing with: gen_dn_53 [DataNode:-] Empty GraphId found. Replacing with: gen_dn_54 [DataNode:-] Empty GraphId found. Replacing with: gen_dn_55 [DataNode:-] Empty GraphId found. Replacing with: gen_dn_56 [DataNode:-] Empty GraphId found. Replacing with: gen_dn_57 [DataNode:-] Empty GraphId found. Replacing with: gen_dn_58 [DataNode:-] Empty GraphId found. Replacing with: gen_dn_59 [DataNode:-] Empty GraphId found. Replacing with: gen_dn_60 [DataNode:-] Empty GraphId found. Replacing with: gen_dn_61 [DataNode:-] Empty GraphId found. Replacing with: gen_dn_62 [DataNode:-] Empty GraphId found. Replacing with: gen_dn_63 [DataNode:-] Empty GraphId found. Replacing with: gen_dn_64 [DataNode:-] Empty GraphId found. Replacing with: gen_dn_65 [DataNode:-] Empty GraphId found. Replacing with: gen_dn_66 [DataNode:-] Empty GraphId found. Replacing with: gen_dn_67 [DataNode:-] Empty GraphId found. Replacing with: gen_dn_68 [DataNode:-] Empty GraphId found. Replacing with: gen_dn_69 [DataNode:-] Empty GraphId found. Replacing with: gen_dn_70 [DataNode:-] Empty GraphId found. Replacing with: gen_dn_71 [DataNode:-] Empty GraphId found. Replacing with: gen_dn_72 [DataNode:-] Empty GraphId found. Replacing with: gen_dn_73 [DataNode:-] Empty GraphId found. Replacing with: gen_dn_74 [DataNode:-] Empty GraphId found. Replacing with: gen_dn_75 [DataNode:-] Empty GraphId found. Replacing with: gen_dn_76 [DataNode:-] Empty GraphId found. Replacing with: gen_dn_77 [DataNode:-] Empty GraphId found. Replacing with: gen_dn_78 [DataNode:-] Empty GraphId found. Replacing with: gen_dn_79 [DataNode:-] Empty GraphId found. Replacing with: gen_dn_80 [DataNode:-] Empty GraphId found. Replacing with: gen_dn_81 [DataNode:-] Empty GraphId found. Replacing with: gen_dn_82 [DataNode:-] Empty GraphId found. Replacing with: gen_dn_83 [DataNode:-] Empty GraphId found. Replacing with: gen_dn_84 [DataNode:-] Empty GraphId found. Replacing with: gen_dn_85 [DataNode:-] Empty GraphId found. Replacing with: gen_dn_86 [DataNode:-] Empty GraphId found. Replacing with: gen_dn_87 [DataNode:-] Empty GraphId found. Replacing with: gen_dn_88 [DataNode:-] Empty GraphId found. Replacing with: gen_dn_89 [DataNode:-] Empty GraphId found. Replacing with: gen_dn_90 [DataNode:-] Empty GraphId found. Replacing with: gen_dn_91 [DataNode:-] Empty GraphId found. Replacing with: gen_dn_92 [DataNode:-] Empty GraphId found. Replacing with: gen_dn_93 [DataNode:-] Empty GraphId found. Replacing with: gen_dn_94 [DataNode:-] Empty GraphId found. Replacing with: gen_dn_95 [DataNode:-] Empty GraphId found. Replacing with: gen_dn_96 [DataNode:-] Empty GraphId found. Replacing with: gen_dn_97 [DataNode:-] Empty GraphId found. Replacing with: gen_dn_98 [DataNode:-] Empty GraphId found. Replacing with: gen_dn_99 [DataNode:-] Empty GraphId found. Replacing with: gen_dn_100 [DataNode:-] Empty GraphId found. Replacing with: gen_dn_101 [DataNode:-] Empty GraphId found. Replacing with: gen_dn_102 [DataNode:-] Empty GraphId found. Replacing with: gen_dn_103 [DataNode:-] Empty GraphId found. Replacing with: gen_dn_104 [DataNode:-] Empty GraphId found. Replacing with: gen_dn_105 [DataNode:-] Empty GraphId found. Replacing with: gen_dn_106 [DataNode:-] Empty GraphId found. Replacing with: gen_dn_107 [DataNode:-] Empty GraphId found. Replacing with: gen_dn_108 [DataNode:-] Empty GraphId found. Replacing with: gen_dn_109 [TRANSCRIPTION_TRANSLATION:idc50aa366] Invalid interaction type. [TRANSCRIPTION_TRANSLATION:id53d756bb] Invalid interaction type. [TRANSCRIPTION_TRANSLATION:idc30e3d92] Invalid interaction type. [TRANSCRIPTION_TRANSLATION:id215eb52d] Invalid interaction type. [TRANSCRIPTION_TRANSLATION:id486a1990] Invalid interaction type. [TRANSCRIPTION_TRANSLATION:id66fa8f78] Invalid interaction type. [TRANSCRIPTION_TRANSLATION:id84be161f] Invalid interaction type. [Label:a206d] Label cannot be part of reaction. Tranforming to Unknown [Label:c79ea] Label cannot be part of reaction. Tranforming to Unknown [Label:f75a6] Label cannot be part of reaction. Tranforming to Unknown [Label:dc678] Label cannot be part of reaction. Tranforming to Unknown [Label:ef1c9] Label cannot be part of reaction. Tranforming to Unknown [Label:e6f89] Label cannot be part of reaction. Tranforming to Unknown [Mitochondria:a3184] Shape can not be part of reaction. Tranforming to Unknown [HeterodimerAssociationReaction:idf3b58184] Reaction should contain at least 2 reactants. GraphId: idf3b58184 [HeterodimerAssociationReaction:id1d92c355] Reaction should contain at least 2 reactants. GraphId: id1d92c355 [HeterodimerAssociationReaction:id32579e10] Reaction should contain at least 2 reactants. GraphId: id32579e10 [HeterodimerAssociationReaction:idf4012931] Reaction should contain at least 2 reactants. GraphId: idf4012931 [HeterodimerAssociationReaction:id401f274b] Reaction should contain at least 2 reactants. GraphId: id401f274b [HeterodimerAssociationReaction:idce61d08c] Reaction should contain at least 2 reactants. GraphId: idce61d08c

Compartments: Mitochondria dysfunction (size 1); Development of steatoheptisis (size 1); ER stress (size 1); default (size 1)

Species
- BAK1: symbol species_0; in default; initial 0; GeneID 578
- NDUFV3: symbol species_1; in default; initial 0; GeneID 4731
- Fatty acids: symbol species_2; in default; initial 0; CHEBI:35366
- COX1: symbol species_3; in default; initial 0; GeneID 4512
- NDUFA3: symbol species_4; in default; initial 0; GeneID 4696
- MLX: symbol species_5; in default; initial 0; GeneID 6945
- ITCH: symbol species_6; in Mitochondria dysfunction; initial 0; GeneID 83737
- COX7B: symbol species_7; in default; initial 0; GeneID 1349
- ADIPOR2: symbol species_8; in default; initial 0; GeneID 79602
- NDUFS7: symbol species_9; in default; initial 0; GeneID 374291
- COX3: symbol species_10; in default; initial 0; GeneID 4514
- ATF4: symbol species_11; in Mitochondria dysfunction; initial 0; GeneID 468
- Selonsertib: symbol species_12; in Mitochondria dysfunction; initial 0
- PI3K-AKT signaling: symbol species_13; in Mitochondria dysfunction; initial 0
- ROS: symbol species_14; in Mitochondria dysfunction; initial 0; CHEBI:26523
- TNF [default]: symbol species_15; initial 0; GeneID 7124
- Development of NAFLD: symbol species_16; in Mitochondria dysfunction; initial 0
- DDIT3: symbol species_17; in Mitochondria dysfunction; initial 0; GeneID 1649
- IL6 [default]: symbol species_18; initial 0; GeneID 3569
- SDHC: symbol species_19; in default; initial 0; GeneID 6391
- BIM: symbol species_20; in default; initial 0; GeneID 10018
- COX7A2L: symbol species_21; in default; initial 0; GeneID 9167
- IL1A [default]: symbol species_22; initial 0; GeneID 3552
- LEP: symbol species_23; in default; initial 0; GeneID 3952
- e4d95: symbol species_24; in Mitochondria dysfunction; initial 0
- UQCRC2: symbol species_25; in default; initial 0; GeneID 7385
- GSK3A: symbol species_26; in default; initial 0; GeneID 2931
- IL6 [default]: symbol species_27; initial 0; GeneID 3569
- SDHB: symbol species_28; in default; initial 0; GeneID 6390
- CASP3: symbol species_29; in default; initial 0; GeneID 836
- RXRA: symbol species_30; in Mitochondria dysfunction; initial 0; GeneID 6256
- NDUFS4: symbol species_31; in default; initial 0; GeneID 4724
- MAP3K5: symbol species_32; in Mitochondria dysfunction; initial 0; GeneID 4217
- NDUFB9: symbol species_33; in default; initial 0; GeneID 4715
- NDUFA5: symbol species_34; in default; initial 0; GeneID 4698
- TNF [default]: symbol species_35; initial 0; GeneID 7124
- XBP1: symbol species_36; in Mitochondria dysfunction; initial 0; GeneID 7494
- FASLG [default]: symbol species_37; initial 0; GeneID 356
- JNK1: symbol species_38; in default; initial 0; GeneID 5599
- NDUFA12: symbol species_39; in default; initial 0; GeneID 55967
- CDC42: symbol species_40; in default; initial 0; GeneID 998
- e4b4f: symbol species_41; in Mitochondria dysfunction; initial 0
- NDUFC1: symbol species_42; in default; initial 0; GeneID 4717
- CEBPA: symbol species_43; in Development of steatoheptisis; initial 0; GeneID 1050
- PPARA: symbol species_44; in Mitochondria dysfunction; initial 0; GeneID 5465
- PRKAA1: symbol species_45; in default; initial 0; GeneID 5562
- PIK3CD: symbol species_46; in default; initial 0; GeneID 5293
- Lipogenic enzymes: symbol species_47; in Development of steatoheptisis; initial 0
- CxIII [default]: symbol species_48; initial 0
- ADIPOQ: symbol species_49; in default; initial 0; GeneID 9370
- FXR: symbol species_50; in Mitochondria dysfunction; initial 0; GeneID 9971
- IL6R: symbol species_51; in Mitochondria dysfunction; initial 0; GeneID 3570
- CXCL8: symbol species_52; in default; initial 0; GeneID 3576
- FASLG [default]: symbol species_53; initial 0; GeneID 356
- f2318: symbol species_54; in Mitochondria dysfunction; initial 0
- CxI [Mitochondria dysfunction]: symbol species_55; initial 0
- COX5A: symbol species_56; in default; initial 0; GeneID 9377
- AKT3: symbol species_57; in default; initial 0; GeneID 10000
- NDUFAB1: symbol species_58; in default; initial 0; GeneID 4706
- eddef: symbol species_59; in Mitochondria dysfunction; initial 0
- CASP8: symbol species_60; in Mitochondria dysfunction; initial 0; GeneID 841
- BBC3: symbol species_61; in default; initial 0; GeneID 27113
- CxI [default]: symbol species_62; initial 0
- JUN: symbol species_63; in Mitochondria dysfunction; initial 0; GeneID 3725
- NDUFB1: symbol species_64; in default; initial 0; GeneID 4707
- GSK3B: symbol species_65; in default; initial 0; GeneID 2932
- Fatty acid biosynthesis: symbol species_66; in Mitochondria dysfunction; initial 0
- IRS2: symbol species_67; in default; initial 0; GeneID 8660
- NDUFA2: symbol species_68; in default; initial 0; GeneID 4695
- COX8C: symbol species_69; in default; initial 0; GeneID 341947
- NDUFB8: symbol species_70; in default; initial 0; GeneID 4714
- CxII [default]: symbol species_71; initial 0
- RELA: symbol species_72; in default; initial 0; GeneID 5970
- b8e43: symbol species_73; in Mitochondria dysfunction; initial 0
- VCAM1: symbol species_74; in default; initial 0; GeneID 7412
- UQCRH: symbol species_75; in default; initial 0; GeneID 7388
- CYTB: symbol species_76; in default; initial 0; GeneID 4519
- Oxidative phosphorylation: symbol species_77; in Mitochondria dysfunction; initial 0
- PRKAB1: symbol species_78; in default; initial 0; GeneID 5564
- NDUFB2: symbol species_79; in default; initial 0; GeneID 4708
- COX7A1: symbol species_80; in default; initial 0; GeneID 1346
- IL1A [default]: symbol species_81; initial 0; GeneID 3552
- NDUFB5: symbol species_82; in default; initial 0; GeneID 4711
- NDUFS2: symbol species_83; in default; initial 0; GeneID 4720
- Mitochondria: symbol species_84; in Mitochondria dysfunction; initial 0
- COX8A: symbol species_85; in default; initial 0; GeneID 1351
- UQCRC1: symbol species_86; in default; initial 0; GeneID 7384
- NASH
Fibrogenesis: symbol species_87; in Mitochondria dysfunction; initial 0
- CxIII [Mitochondria dysfunction]: symbol species_88; initial 0
- COX7C: symbol species_89; in default; initial 0; GeneID 1350
- TGF signaling: symbol species_90; in Mitochondria dysfunction; initial 0
- TRAF2: symbol species_91; in Mitochondria dysfunction; initial 0; GeneID 7186
- CYC1: symbol species_92; in default; initial 0; GeneID 1537
- NDUFC2: symbol species_93; in default; initial 0; GeneID 4718
- NDUFS8: symbol species_94; in default; initial 0; GeneID 4728
- NDUFA10: symbol species_95; in default; initial 0; GeneID 4705
- NDUFB3: symbol species_96; in default; initial 0; GeneID 4709
- SMAD7: symbol species_97; in Mitochondria dysfunction; initial 0; GeneID 4092
- NDUFB4: symbol species_98; in default; initial 0; GeneID 4710
- NDUFA11: symbol species_99; in default; initial 0; GeneID 126328
- UQCRHL: symbol species_100; in default; initial 0; GeneID 440567
- JNK2: symbol species_101; in default; initial 0; GeneID 5601
- SREBF1: symbol species_102; in Development of steatoheptisis; initial 0; GeneID 6720
- PKLR: symbol species_103; in Development of steatoheptisis; initial 0; GeneID 5313
- INSR: symbol species_104; in Mitochondria dysfunction; initial 0; GeneID 3643
- NDUFA4: symbol species_105; in default; initial 0; GeneID 4697
- NDUFS1: symbol species_106; in default; initial 0; GeneID 4719
- NDUFA1: symbol species_107; in default; initial 0; GeneID 4694
- CxIV [default]: symbol species_108; initial 0
- CASP7: symbol species_109; in default; initial 0; GeneID 840
- PRKAB2: symbol species_110; in default; initial 0; GeneID 5565
- Glucose uptake: symbol species_111; in Mitochondria dysfunction; initial 0
- COX7A2: symbol species_112; in default; initial 0; GeneID 1347
- CCL2: symbol species_113; in default; initial 0; GeneID 6347
- TCA cycle: symbol species_114; in Mitochondria dysfunction; initial 0
- a0726: symbol species_115; in Mitochondria dysfunction; initial 0
- UQCRQ: symbol species_116; in default; initial 0; GeneID 27089
- MAP3K11: symbol species_117; in Mitochondria dysfunction; initial 0; GeneID 4296
- SOCS3: symbol species_118; in Mitochondria dysfunction; initial 0; GeneID 9021
- IRS1: symbol species_119; in default; initial 0; GeneID 3667
- NDUFA6: symbol species_120; in default; initial 0; GeneID 4700
- NDUFS6: symbol species_121; in default; initial 0; GeneID 4726
- c1abd: symbol species_122; in Mitochondria dysfunction; initial 0
- CYCS: symbol species_123; in Mitochondria dysfunction; initial 0; GeneID 54205
- BAX: symbol species_124; in default; initial 0; GeneID 581
- UQCR11: symbol species_125; in default; initial 0; GeneID 10975
- COX6C: symbol species_126; in default; initial 0; GeneID 1345
- baf7e: symbol species_127; in Development of steatoheptisis; initial 0
- NDUFV1: symbol species_128; in default; initial 0; GeneID 4723
- AKT2: symbol species_129; in default; initial 0; GeneID 208
- NDUFB10: symbol species_130; in default; initial 0; GeneID 4716
- NDUFA13: symbol species_131; in default; initial 0; GeneID 51079
- PIK3R2: symbol species_132; in default; initial 0; GeneID 5296
- IL1B [default]: symbol species_133; initial 0; GeneID 3553
- MLXIPL: symbol species_134; in default; initial 0; GeneID 51085
- COX7B2: symbol species_135; in default; initial 0; GeneID 170712
- NFKB1: symbol species_136; in default; initial 0; GeneID 4790
- NDUFA9: symbol species_137; in default; initial 0; GeneID 4704
- NDUFS3: symbol species_138; in default; initial 0; GeneID 4722
- NDUFV2: symbol species_139; in default; initial 0; GeneID 4729
- TGFB1: symbol species_140; in default; initial 0; GeneID 7040
- dfd59: symbol species_141; in Mitochondria dysfunction; initial 0
- CYP2E1: symbol species_142; in ER stress; initial 0; GeneID 1571
- PRKAG3: symbol species_143; in default; initial 0; GeneID 53632
- EIF2S1: symbol species_144; in Mitochondria dysfunction; initial 0; GeneID 1965
- Oxysterols: symbol species_145; in Mitochondria dysfunction; initial 0; CHEBI:53030
- df00f: symbol species_146; in Mitochondria dysfunction; initial 0
- ADIPOR1: symbol species_147; in default; initial 0; GeneID 51094
- UQCRB: symbol species_148; in default; initial 0; GeneID 7381
- PRKAA2: symbol species_149; in default; initial 0; GeneID 5563
- PPAR signaling: symbol species_150; in Mitochondria dysfunction; initial 0
- Hepatocyte injury: symbol species_151; in Mitochondria dysfunction; initial 0
- NR1H3: symbol species_152; in Mitochondria dysfunction; initial 0; GeneID 10062
- b0bf9: symbol species_153; in Mitochondria dysfunction; initial 0
- NDUFC2-KCTD14: symbol species_154; in default; initial 0; GeneID 100532726
- LEPR: symbol species_155; in Mitochondria dysfunction; initial 0; GeneID 3953
- SDHA: symbol species_156; in default; initial 0; GeneID 6389
- Insulin signaling: symbol species_157; in default; initial 0
- PIK3R3: symbol species_158; in default; initial 0; GeneID 8503
- ERN1: symbol species_159; in ER stress; initial 0; GeneID 2081
- COX4I2: symbol species_160; in default; initial 0; GeneID 84701
- COX6A2: symbol species_161; in default; initial 0; GeneID 1339
- EIF2AK3: symbol species_162; in ER stress; initial 0; GeneID 9451
- COX5B: symbol species_163; in default; initial 0; GeneID 1329
- COX2: symbol species_164; in default; initial 0; GeneID 4513
- COX6A1: symbol species_165; in default; initial 0; GeneID 1337
- COX6B2: symbol species_166; in default; initial 0; GeneID 125965
- CxII [Mitochondria dysfunction]: symbol species_167; initial 0
- NDUFB7: symbol species_168; in default; initial 0; GeneID 4713
- e179a: symbol species_169; in Mitochondria dysfunction; initial 0
- IL1B [default]: symbol species_170; initial 0; GeneID 3553
- NDUFA8: symbol species_171; in default; initial 0; GeneID 4702
- NDUFB6: symbol species_172; in default; initial 0; GeneID 4712
- be0f1: symbol species_173; in Mitochondria dysfunction; initial 0
- RAC1: symbol species_174; in default; initial 0; GeneID 5879
- AKT1: symbol species_175; in default; initial 0; GeneID 207
- PIK3R1: symbol species_176; in default; initial 0; GeneID 5295
- Apoptosis: symbol species_177; in Mitochondria dysfunction; initial 0
- PRKAG2: symbol species_178; in default; initial 0; GeneID 51422
- FAS: symbol species_179; in Mitochondria dysfunction; initial 0; GeneID 355
- NDUFA4L2: symbol species_180; in default; initial 0; GeneID 56901
- Insulin resistance: symbol species_181; in Mitochondria dysfunction; initial 0
- MLXIP: symbol species_182; in default; initial 0; GeneID 22877
- UQCR10: symbol species_183; in default; initial 0; GeneID 29796
- Fatty acid oxidation: symbol species_184; in Mitochondria dysfunction; initial 0
- ec591: symbol species_185; in Mitochondria dysfunction; initial 0
- NDUFS5: symbol species_186; in default; initial 0; GeneID 4725
- PIK3CB: symbol species_187; in default; initial 0; GeneID 5291
- PIK3CA: symbol species_188; in default; initial 0; GeneID 5290
- CxIV [Mitochondria dysfunction]: symbol species_189; initial 0
- NDUFB11: symbol species_190; in default; initial 0; GeneID 54539
- TNFR1: symbol species_191; in Mitochondria dysfunction; initial 0; GeneID 7132
- BID: symbol species_192; in Mitochondria dysfunction; initial 0; GeneID 637
- SDHD: symbol species_193; in default; initial 0; GeneID 6392
- UQCRFS1: symbol species_194; in default; initial 0; GeneID 7386
- NDUFA7: symbol species_195; in default; initial 0; GeneID 4701
- INS: symbol species_196; in default; initial 0; GeneID 3630
- IKBKB: symbol species_197; in Mitochondria dysfunction; initial 0; GeneID 3551
- TNF [default]: symbol species_198; initial 0; GeneID 7124
- COX6B1: symbol species_199; in default; initial 0; GeneID 1340
- f19c9: symbol species_200; in Mitochondria dysfunction; initial 0
- D-glucose: symbol species_201; in default; initial 0; CHEBI:42758
- TNF signaling: symbol species_202; in default; initial 0
- COX4I1: symbol species_203; in default; initial 0; GeneID 1327
- PRKAG1: symbol species_204; in default; initial 0; GeneID 5571
- mir21: symbol species_205; in Mitochondria dysfunction; initial 0; GeneID 406991

Reactions
1. id10ff16a (biochemical reaction): b0bf9 => ITCH
2. idbe4e36d1 (catalysis): BID => CYCS
3. id75bb1a0e (biochemical reaction): df00f => dfd59
4. id53200f9b (biochemical reaction): dfd59 => f19c9
5. idabf20013 (biochemical reaction): DDIT3 => ec591
6. idf3b58184: ADIPOQ => eddef
7. id30d6884d (biochemical reaction): TRAF2 => MAP3K5
8. idc50aa366 (biochemical reaction): e4d95 => PKLR
9. id46dd8bf4: SOCS3 => df00f
10. ida4730453 (catalysis): Mitochondria => ROS
11. ida5ab6872 (catalysis): ITCH => CASP8
12. id45b2f622: Selonsertib => MAP3K5
13. id7b2dfba3 (biochemical reaction): TRAF2 => IKBKB
14. idc30e3d92 (biochemical reaction): JUN => baf7e
15. id32579e10: TNF [default] (species_15) => TNFR1
16. id272f8e07 (catalysis): Fatty acids => f2318
17. id5cf8731b (catalysis): CYP2E1 => ROS
18. idfefef966 (catalysis): e4b4f => Apoptosis
19. id49399f24 (catalysis): TGF signaling => NASH
Fibrogenesis
20. id3986654b (catalysis): IL6R => SOCS3
21. id1f921d17 (catalysis): Apoptosis => Hepatocyte injury
22. id66164d9e (biochemical reaction): INSR => df00f
   complete inhibitor: df00f
23. id73187b8 (biochemical reaction): ERN1 => XBP1
24. idd36a3184 (biochemical reaction): CASP8 => BID
25. id7fcdc84e (biochemical reaction): ec591 => a0726
26. idf6ce2762 (catalysis): FAS => CASP8
27. idb0fba11c (biochemical reaction): IKBKB => be0f1
28. idf9f0b1e0 (catalysis): TNF [default] (species_15) => b0bf9
29. idf10f35ec (biochemical reaction): f2318 => MAP3K11
30. id451103b0 (biochemical reaction): EIF2S1 => ATF4
31. idb3cd5f1f (catalysis): ROS => JNK1
32. ide4265c1c (catalysis): D-glucose => e4d95
33. id4e2d468d: SMAD7 => TGF signaling
34. id571f48f2 (biochemical reaction): ERN1 => TRAF2
35. id38b689df (biochemical reaction): INSR => Oxysterols
36. id53d756bb (biochemical reaction): RXRA => SREBF1
37. idf6e6b97e (biochemical reaction): be0f1 => mir21
38. id4e46b098: f19c9 => c1abd
39. id7fa4062b (catalysis): Glucose uptake => Development of NAFLD
40. id215eb52d (biochemical reaction): be0f1 => baf7e
   complete inhibitor: FXR
41. id7a3ac1ff (catalysis): XBP1 => Fatty acid biosynthesis
42. id87f0e61a (catalysis): Fatty acid oxidation => Development of NAFLD
43. id35598e6a (biochemical reaction): b0bf9 => JUN
44. idbdba71ff (catalysis): SOCS3 => SREBF1
45. id4fbae4af (catalysis): PPAR signaling => PPARA
46. id5c968e21 (biochemical reaction): JNK1 => df00f
47. id7d43a801 (catalysis): CYCS => e4b4f
48. id7d8f7441 (biochemical reaction): MAP3K5 => JNK1
49. id66fa8f78 (biochemical reaction): XBP1 => CEBPA
50. idf4012931: INS => INSR
51. id30f98509: be0f1 => FXR
52. idc3e89f30 (catalysis): ADIPOQ => PPARA
53. id830edab0 (catalysis): MAP3K11 => JNK1
54. id84be161f (biochemical reaction): SREBF1 => Lipogenic enzymes
55. id1cf3ff7f (biochemical reaction): Oxysterols => NR1H3
56. ida9fec7d8 (catalysis): ROS => IKBKB
57. id756b404c (catalysis): RXRA => Fatty acid oxidation
58. idce61d08c: LEP => LEPR
59. id1d92c355: FASLG [default] (species_37) => FAS
60. idb39d99cb (catalysis): TNFR1 => be0f1
61. idba108aa4 (catalysis): eddef => e179a
62. id44c9d1b9 (catalysis): Glucose uptake => Insulin resistance
63. idf20847ec (biochemical reaction): NR1H3 => RXRA
64. id7e59fd56 (biochemical reaction): EIF2AK3 => EIF2S1
65. id92665e68 (catalysis): LEPR => e179a
66. id4acdf96d (biochemical reaction): PPARA => RXRA
67. idd68bf87b (biochemical reaction): ATF4 => DDIT3
68. id401f274b: IL6 [default] (species_18) => IL6R
69. id4fec74dc (catalysis): ROS => b8e43
70. idb53f7df0 (catalysis): c1abd => Insulin resistance
71. id72ceb3fd (catalysis): e179a => Fatty acid oxidation
72. id7341f580 (catalysis): e179a => Glucose uptake
73. id1d3a8068: mir21 => SMAD7
74. id486a1990 (biochemical reaction): e4d95 => Lipogenic enzymes
75. id2303d68a (catalysis): Lipogenic enzymes => Fatty acid biosynthesis